[L-Glutamate:ammonia ligase (ADP-forming)] (cpd11838) in ModelSEED biochemistry

formula C10H10N2O3R2, charge 0, mass 208.0; SMILES *NC(=O)[C@H](Cc1ccc(O)cc1)NC(*)=O

KEGG C01281

Formed in:
- H2O + Adenylyl-[L-glutamate:ammonia ligase (ADP-forming)] <=> AMP + H+ + [L-Glutamate:ammonia ligase (ADP-forming)] (rxn06391, EC 3.1.4.15)
Consumed in:
- ATP + [L-Glutamate:ammonia ligase (ADP-forming)] <=> PPi + Adenylyl-[L-glutamate:ammonia ligase (ADP-forming)] (rxn06390, EC 2.7.7.42)